Col6a5 (MGI:MGI:3648134)
GO-CAM causal activity model. Organism: Mus musculus.

Other statements:
- Col6a5 (located in extracellular matrix (part of skeletal muscle)) [direct assay: PMID 24563484]
- Col6a5 (located in extracellular region) [sequence orthology: PMID 18400749]